Category: Anterior segment mesenchymal dysgenesis
Organism: Homo sapiens
Source: DisGeNet, disease

Members (5):
1. CPAMD8, CYP1B1, FOXE3, PITX3, PXDN